benzo(a)pyrene N2-dG adduct
Mytilus galloprovincialis, Comparative Toxicogenomics Database, MeSH C478198

Effects on cell and tissue processes:
- [Benzo(a)pyrene results in increased DNA modification] which results in increased abundance of benzo(a)pyrene N2-dG adduct, in Digestive System, Exocrine Glands (PMID 28651000)
